TIPIN: pathway-derived functional interactions
Reactome functional interaction network. Organism: Homo sapiens.

- TIPIN is acted on by [activation] YWHAZ.
- TIPIN is acted on by [expression control, same complex, shared input] BRCA1.
- TIPIN is functionally linked, without direction, to [same complex, shared input] ATM, ATR, ATRIP, BARD1, BLM, BRIP1, CEP164, CHEK1, CLSPN, DNA2, EXO1, HUS1, KAT5, MRE11, NBN, RAD1, RAD17, RAD50, RAD9A, RAD9B, RBBP8, RFC2, RFC3, RFC4, RFC5, RHNO1, RMI1, RMI2, RPA1, RPA2, RPA3, TOP3A, TOPBP1, WRN.
- TIPIN is functionally linked, without direction, to [same complex] TIMELESS.